an [oxidized DsbB protein] (cpd49004) in ModelSEED biochemistry

formula C10H13N4O4R4S2, charge 1; SMILES *[NH2+][C@H]1CSSC[C@@H](C(*)=O)NC(=O)[C@H](*)NC(=O)[C@H](*)NC1=O

MetaCyc an-oxidized-DsbB-protein

Formed in:
- ETR-Quinones + a [reduced DsbB protein] <=> ETR-Quinols + an [oxidized DsbB protein] (rxn57345)
Consumed in:
- a [disulfide-bond carrier protein] with reduced L-cysteine residues [outside] + an [oxidized DsbB protein] [inside] <=> a [disulfide-bond carrier protein] carrying a disulfide bond [outside] + a [reduced DsbB protein] [inside] (rxn57344)
- a [reduced DsbA protein] [outside] + an [oxidized DsbB protein] [inside] <=> a [reduced DsbB protein] [inside] + an [oxidized DsbA protein] [outside] (rxn57349)